Pathway figure: Major pathways in which ABCA1 plays an important role for cholesterol transport in brains: (A) Reverse cholesterol transport pathway, (B) LXR/RXR pathway, and (C) SREBP2 pathway
Paper: Investigation of Potential Drug Targets for Cholesterol Regulation to Treat Alzheimer’s Disease. Marina Passero, et al. Int J Environ Res Public Health. 2023 Jul;20(13). PMC10341567, F6
Automatic matches of the figure's words to Homo sapiens gene names (unchecked): ABCA1, APOA1, LCAT, SCARB1, CD36, SCAP

Caption: Major pathways in which ABCA1 plays an important role for cholesterol transport in brains: (A) Reverse cholesterol transport pathway, (B) LXR/RXR pathway, and (C) SREBP2 pathway. In the reverse cholesterol transport pathway, free cholesterol is transported out of the macrophage to ApoA-1. ApoA-1 then becomes pre-B-HDL or nascent HDL. Nascent HDL then becomes mature HDL which is mediated by LCAT. LCAT then mediates cholesterol esterification of HDL into cholesterol ester (CE). The cholesterol esters are then taken up by SCARB1 receptors and taken up into hepatocytes. Cholesterol esters are then hydrolyzed to generate free cholesterol (FCh) in hepatocytes. In the LXR/RXR pathway, ligand LDL binds to receptor CD36, which oxidizes LDL into cholesterol esters. The cholesterol esters are converted into cholesterol, which is then converted into oxysterols. The oxysterols activate LXR/RXR, which then promotes cholesterol efflux from the nucleus, which then activates ABCA1 to transfer cholesterol out of the macrophage to Apo acceptors. In the SREBP2 pathway, SCAP transports SREBP2 from the ER to the Golgi apparatus. SREBP2 is then translocated to the sterol regulatory element in the nucleus. Then miR-33a is co-transcribed with SREBP2, which inhibits ABCA1 activity. By inhibiting ABCA1, cholesterol efflux is hindered, therefore cholesterol accumulates. However, inhibiting miR-33a would activate ABCA1 and promote cholesterol efflux
